Inositol-3-phosphate synthase 1 (ISYNA1, UniProt Q9NPH2)

Organism: Homo sapiens
Cofactors: NAD
EC: 5.5.1.4

Function:
Key enzyme in myo-inositol biosynthesis pathway that catalyzes the conversion of glucose 6-phosphate to 1-myo-inositol 1-phosphate in a NAD-dependent manner. Rate-limiting enzyme in the synthesis of all inositol-containing compounds.

Reactions catalysed:
Glucose 6-phosphate => Myo-inositol 1-phosphate
Glucose 6-phosphate => 1D-myo-Inositol 3-phosphate